Nnat (MGI:MGI:104716)
GO-CAM causal activity model. Organism: Mus musculus.

Annotated activities:
- Nnat acts causally upstream of or within response to glucose [mutant phenotype: PMID 15793245]
- Nnat acts causally upstream of or within positive regulation of insulin secretion [mutant phenotype: PMID 15793245]
- Nnat acts causally upstream of or within regulation of protein localization [mutant phenotype: PMID 15793245]
Other statements:
- Nnat (located in cytoplasm (part of pancreas; part of type B pancreatic cell)) [direct assay: PMID 15793245]